demethylphylloquinone dehydrogenase (NDC1, UniProt Q8GXR9)

Organism: Arabidopsis thaliana
Cofactors: FAD
EC: 1.6.5.12

Reactions catalysed
Demethylphylloquinone + NADPH + Hydrogen Ion => demethylphylloquinol + NADP

Function
Demethylphylloquinone dehydrogenase is an enzyme in the chloroplast that catalyzes a reaction in the phylloquinol biosynthesis pathway whereby demethylphylloquinone is converted into demethylphylloquinol. It requires FAD as a cofactor.